Exogenous Indian hedgehog antagonist damages intervertebral discs homeostasis in adult mice
Exogenous Indian hedgehog antagonist damages intervertebral discs homeostasis in adult mice. Ran Chen, et al. J Orthop Translat. 2022 Sep;36:164-176. PMC9550854, F8

Summary a targeted Smoothed inhibitor, SMOi (Vismodegib, GDC0449), damages IVDs homeostasis via inhibition of Ihh signaling in adult mice. (A) Inactive Ihh signaling occurs in the absence of Ihh ligand in which receptor Pitch1 represses SMO leading to the sequestration of Gli by SUFU (Suppressor of Fused). (B) Active Ihh signaling occurs in the presence of Ihh ligand in which Pitch1 relieves SMO. Activated SMO promotes disassociation of Gli from SUFU, resulting in the activation of Hh target genes. SMOi (Vismodegib, GDC-0449) bound to SMO and inhibiting their combination with Gli-SUFU complex, then disturbing the release of Gli into nucleus and activation of Hh target genes. (C) Normal structure of the IVDs in adult mice. IVDs are composed of well-organized annulus fibrosus, nucleus pulposus and cartilaginous endplate connects them to adjacent growth plate and bony vertebrae. (D) Systemic administration of SMOi in adult mice results in IDD-like defects characterized by CEP sclerosis, NP degradation and fissure formation within AF, as well as GP fusion and trabecular bone loss. (E) Blockade of Ihh signaling pathway promotes the apoptotic activity of IVDs chondrocytes, but that inhibits their proliferation and hypertrophic differentiation. These pathological changes in the growth plate lead a decrease in endochondral ossification. Additionally, Ihh signaling inhibition impair the volume of vertebral bone in mice at least in part via the inhibition of osteoblast differentiation and maturation.
